Pathways to Francisella rhizoferrin biosynthesis from ornithine
Citryl ornithine is an intermediate in a three-step biosynthetic pathway for rhizoferrin in Francisella. Girija Ramakrishnan, et al. ACS Chem Biol. ;14(8):1760-1766. PMC6871508, F2

Potential pathways to Francisella rhizoferrin biosynthesis from ornithine.
